SynGO synapse annotation of Synpo
GO-CAM causal activity model. Organism: Mus musculus.
Rationale: Regulation of Ca++ stores in spines. And in turn regulation of morphological and functional spine plasticity. "The mechanism through which SP may promote plasticity is indicated by the observations that STIM-1, the sensor of calcium concentration in stores, and Orai-1, the calcium-induced calcium entry channel, are colocalized with SP, in the same dendritic spines." Comparison of WT and SP-KO mice. Figure 6. Ca++ transients in response to photolysis of caged glutamate are larger in synaptopodin-containing spines regardless of spine shape 17/3/2017 Pim Fig.1/2: SP-KO results in changed synaptic transmission Fig.6: Ca++ transients in response to photolysis of caged glutamate are larger in synaptopodin-containing spines regardless of spine shape Fig.7: intracellular Ca-stores are responsible Fig.8/9: SER is involved since STIM1 and Orai1 move into spines.. Experimental description: Mice were obtained from a colony at the University of Freiburg (Deller et al., 2003), bred and raised at a local animal facility.

Annotated activities:
1. activity of Synpo [cell-based assay, confocal microscopy, electron microscopy, electrophysiology assay, genetically encoded fluorescent electrophysiology assay, immunodetection assay, knockout: PMID 25164660]
   part of: regulation of postsynaptic cytosolic calcium ion concentration (occurs in glutamatergic synapse (part of hippocampal formation)) [PMID 25164660]

Gene products: Synpo